Compound: 2-Deoxystreptamine phosphate
KEGG compound C03828

[Properties]
  Formula: C6H15N2O6P
  Exact mass: 242.0668
  Mol weight: 242.17

[Cross-references]
  PubChem: 6571
  ChEBI: 1090
  NIKKAJI: J2.749.532J
